MLH3 (SGD:S000006085)
GO-CAM causal activity model. Organism: Saccharomyces cerevisiae S288C.

Annotated activities:
- MLH3 has ATP hydrolysis activity [PMID 23316435]
- MLH3 acts in meiotic mismatch repair [PMID 23316435]
- MLH3 acts in mismatch repair [PMID 9770499]
- MLH3 acts in reciprocal meiotic recombination [PMID 10570173]
Other statements:
- MLH3 (located in nucleus) [PMID 10570173]
- MLH3 (part of MutLgamma complex) [PMID 9770499]